Organism: Helicobacter pylori (strain P12)

Sub-pathway: glycine from L-serine
Step 1 of 1: Serine hydroxymethyltransferase, gene glyA (HPP12_0183), UniProt B6JPT2, EC 2.1.2.1
  (6R)-5,10-methylene-5,6,7,8-tetrahydrofolate + glycine + H2O = (6S)-5,6,7,8-tetrahydrofolate + L-serine [RHEA:15481]
  Cofactors: pyridoxal 5'-phosphate
  Location: Cytoplasm
  Evidence for the pathway: by sequence model

Pathway: glycine biosynthesis (amino-acid biosynthesis) in Helicobacter pylori (strain P12).
